hsa-miR-766-3p
Homo sapiens, DIANA-TarBase

Experimentally supported targets (264):
DMAC2L, SPTBN2, MYH10, TOR4A, PPP2R1A, SH3BP4, CYFIP1, KTN1, EIF3K, BRPF3, PPP3R1, RNASEH2A, VPS26A, FSTL1, CHD9, ATL3, GSK3B, CWC27, DYNC1H1, PABPC4, AHNAK, BAG3, NR1D2, WDFY3, SLC36A4,
PPFIA1, PNMA1, UBR4, ZNF107, ARID1A, GANAB, SLFN5, KCNE4, FSCN1, RNF114, ACVR1, NID2, FAM199X, EIF2B1, CFAP144P1, HSPA5, CSNK1A1, SLC35E3, RIN3, CHCHD2, RAPGEF1, PPP4R4, SLC16A6, CENPH, FKBP8,
SSRP1, LGALS3BP, CMIP, MDM2, TNKS2, HSPG2, CNST, ATF7, DCTN1, TNFAIP3, SPHKAP, MACF1, TNRC6B, NOTCH2, ABCF3, SREBF2, PTPN14, LY6E, GIGYF2, WNT2B, SP100, APOLD1, SRPRA, ZNF208, BRI3,
ZNF568, WDR6, AP3M2, ZNF354C, CLDN11, ADAT1, IRF2BP2, RTKN, MYADM, CNOT9, RAPH1, MPLKIP, MAP3K2, CABIN1, CASP2, H4C8, TMEM231, TP53, RALGAPB, MAPK1IP1L, ST14, ATG9A, S100A16, DDX42, CEMIP,
SF3B5, SLX4, TAPBP, OS9, POU2F2, IMPDH2, COLGALT1, PSMD5, MAPK1, KCTD20, SH3PXD2A, MYO19, TMBIM6, ARHGEF12, TMEM170A, REV1, NCOR2, HSPA8, EXOSC6, SMPDL3A, RNF213, TXNL4A, TUBA1B, IQCN, H2AX,
TPM3, URGCP, DGKE, GMPS, TLN1, SYMPK, ANKRD12, PCNT, NAT9, SP140L, MYO10, EIF2B5, USP19, SLC25A46, ZNF773, PLEC, ZBTB17, GTF3C1, PAN2, ZNF483, SETD7, H1-2, JARID2, SON, MTIF2,
MCL1, PTPRG, ASCC2, PTPRF, RMND5A, TSPAN4, ST3GAL1, DLC1, EP400, CAPZB, SMUG1, AMPD2, FBXL12, CTNND2, CELF1, RBFOX2, NFRKB, LARP1, GIPR, SLC25A12, TRAM1, SPECC1L, FBXW11, GOLGB1, ZSWIM4,
ANAPC2, ENO1, PROSER3, TOR2A, CHGA, ILK, PRRC2B, PALM2AKAP2, DOCK10, MYH9, GARIN1A, CALD1, PNLIPRP1, KIF13A, RHOB, WHR1, CNOT6, SETD5, COL7A1, LHFPL4, CGNL1, PLEKHM2, UGCG, SPATA2L, FKBP15,
PRKDC, MAGI1, SLC7A8, NUP133, C3, AGFG1, PPP1R15A, PRAG1, RNF20, MYH7B, JUN, ZNF141, TRIO, ANPEP, MARCHF6, NAA20, MKRN2OS, SEPTIN6, MAT2A, SIN3B, SPOPL, WDR37, CEBPG, STAG1, BIRC3,
PILRB, GON4L, DHX9, YARS1, KDM6B, VAMP5, UBE2D3, CACNA1C, FXR1, TBX3, AFG2A, KCNJ6, UBXN4, RUSC2, PTPRM, ABL1, USP9X, RTRAF, XPO1, STX3, ZNF267, NCS1, CEP63, MSN, KCNMA1,
ICAM1, HNRNPH3, TJAP1, BCL9, VIM, SLC8B1, NUP98, HSPD1, RPS6KA3, ZNF43, KMT2D, TSLIG3A, SECISBP2L, PRPF8
